# L-talarate/galactarate dehydratase
KEGG ortholog K20023
Symbol: talrD-galrD
EC: 4.2.1.156, 4.2.1.42

Reactions catalysed:
- D-Galactarate <=> 5-Dehydro-4-deoxy-D-glucarate + H2O (R05608)

Pathways:
- Ascorbate and aldarate metabolism (map00053)
- Metabolic pathways (map01100)

Functional classification:
- Enzymes > 4. Lyases > 4.2  Carbon-oxygen lyases > 4.2.1  Hydro-lyases > 4.2.1.42  galactarate dehydratase
- Enzymes > 4. Lyases > 4.2  Carbon-oxygen lyases > 4.2.1  Hydro-lyases > 4.2.1.156  L-talarate dehydratase

Cross-references:
- COG: COG4948
- GO: 1990594 0008867

References:
- Yew WS et al. Evolution of enzymatic activities in the enolase superfamily: L-talarate/galactarate dehydratase from Salmonella typhimurium LT2. Biochemistry 46:9564-77 (2007) PMID:17649980
